methotrexate-alpha glutamate
Homo sapiens, Comparative Toxicogenomics Database, MeSH C042921

Interactions in context:
- Protons promotes the reaction [ABCG2 protein results in increased export of methotrexate-alpha glutamate] (PMID 17032904)
